MNXR171172: reaction in the MetaNetX namespace

Reaction: FADH2 (MNXM1105762) + H(+) (MNXM1) + NADP(+) (MNXM5) + rifampicin hemiaminal (MNXM746822) + H2O (WATER) = NADPH (MNXM738702) + rifampicin (MNXM740424) + FADH2-C4alpha-hydroperoxide (MNXM746846)
Mass and charge balanced.
Compounds:
- FADH2 (MNXM1105762; chebi:58307), C27H33N9O15P2, charge -2, SMILES CC1=CC2=C(C=C1C)N(C[C@H](O)[C@H](O)[C@H](O)COP(=O)([O-])OP(=O)([O-])OC[C@H]1O[C@@H](N3C=NC4=C3N=CN=C4N)[C@H](O)[C@@H]1O)C1=C(N2)C(=O)NC(=O)N1
- H(+) (MNXM1; mnx:PROTON), H, charge 1, SMILES [H+]
- NADP(+) (MNXM5; chebi:58349), C21H25N7O17P3, charge -3, SMILES NC(=O)C1=CC=C[N+]([C@@H]2O[C@H](COP(=O)([O-])OP(=O)([O-])OC[C@H]3O[C@@H](N4C=NC5=C4N=CN=C5N)[C@H](OP(=O)([O-])[O-])[C@@H]3O)[C@@H](O)[C@H]2O)=C1
- rifampicin hemiaminal (MNXM746822; chebi:142729), C43H56N4O13, charge -2, SMILES CO[C@H]1/C=C/O[C@@]2(C)OC3=C(C2=O)C2=C(C(=O)C(O)(NC(=O)/C(C)=C\C=C\[C@H](C)[C@H](O)[C@@H](C)[C@@H](O)[C@@H](C)[C@H](OC(C)=O)[C@@H]1C)C(/C=N/N1CCN(C)CC1)=C2[O-])C([O-])=C3C
- H2O (WATER; mnx:WATER), H2O, charge 0, SMILES [H]O[H]
- NADPH (MNXM738702; chebi:57783), C21H26N7O17P3, charge -4, SMILES NC(=O)C1=CN([C@@H]2O[C@H](COP(=O)([O-])OP(=O)([O-])OC[C@H]3O[C@@H](N4C=NC5=C4N=CN=C5N)[C@H](OP(=O)([O-])[O-])[C@@H]3O)[C@@H](O)[C@H]2O)C=CC1
- rifampicin (MNXM740424; chebi:71365), C43H58N4O12, charge 0, SMILES CO[C@H]1/C=C/O[C@@]2(C)OC3=C(C)C([O-])=C4C(O)=C(NC(=O)/C(C)=C\C=C\[C@H](C)[C@H](O)[C@@H](C)[C@@H](O)[C@@H](C)[C@H](OC(C)=O)[C@@H]1C)C(/C=N/N1CC[NH+](C)CC1)=C(O)C4=C3C2=O
- FADH2-C4alpha-hydroperoxide (MNXM746846; chebi:142775), C27H33N9O17P2, charge -2, SMILES CC1=CC2=C(C=C1C)N(C[C@H](O)[C@H](O)[C@H](O)COP(=O)([O-])OP(=O)([O-])OC[C@H]1O[C@@H](N3C=NC4=C3N=CN=C4N)[C@H](O)[C@@H]1O)C1=NC(=O)NC(=O)C1(OO)N2

The same reaction in each source database:
- Rhea 58700: FADH2-C4alpha-hydroperoxide + rifampicin + NADPH = rifampicin hemiaminal + FADH2 + NADP(+) + H2O + H(+)
